L-histidine degradation into L-glutamate in Legionella pneumophila (strain Corby)

Class: Amino-acid degradation

Sub-pathway: N-formimidoyl-L-glutamate from L-histidine
Step 1 of 3: Histidine ammonia-lyase, gene hutH (LPC_0796), UniProt A5IBM2, EC 4.3.1.3
  L-histidine = trans-urocanate + NH4(+) [RHEA:21232]
  Location: Cytoplasm
  Evidence for the pathway: by sequence model
Step 3 of 3: Imidazolonepropionase, gene hutI (LPC_2582), UniProt A5IGJ7, EC 3.5.2.7
  4-imidazolone-5-propanoate + H2O = N-formimidoyl-L-glutamate [RHEA:23660]
  Cofactors: Zn(2+), Fe(3+)
  Location: Cytoplasm
  Function: Catalyzes the hydrolytic cleavage of the carbon-nitrogen bond in imidazolone-5-propanoate to yield N-formimidoyl-L-glutamate. It is the third step in the universal histidine degradation pathway.
  Evidence for the pathway: by sequence model
